Reaction: L-alanyl-L-leucine [side 1] = L-alanyl-L-leucine [side 2]
Mass and charge balanced. Transport between compartments.
Compounds:
- L-alanyl-L-leucine (MNXM1371214; chebi:74389), C9H18N2O3, charge 0, SMILES CC(C)C[C@H](NC(=O)[C@H](C)[NH3+])C(=O)[O-]

The same reaction in each source database:
- BiGG: Ala Leu C9H18N2O3 [model boundary] = Ala Leu C9H18N2O3 [extracellular]

Names: Ala Leu exchange

Source identifiers: BiGG EX_ala_L_leu__L_e
MetaNetX MNXR142924
